Curated chemical-gene interactions, Comparative Toxicogenomics Database
Organism: Electrophorus electricus

The compound results in decreased activity of protein:
- ACHE (PMID 1909249)

Compound: Edrophonium (MeSH D004491)
